A KEGG ortholog group

Pathways
- Cell cycle - yeast (map04111)
- Meiosis - yeast (map04113)

Name of this ortholog: G1/S-specific cyclin CLN3
KEGG ortholog K06646
Symbol: CLN3

Genes in model organisms
- Saccharomyces cerevisiae (budding yeast): CLN3

References
- Bachewich C and Whiteway M. Cyclin Cln3p links G1 progression to hyphal and pseudohyphal development in Candida albicans. Eukaryot Cell 4:95-102 (2005) doi:10.1128/EC.4.1.95-102.2005
